GMP biosynthesis in Halobacterium salinarum (strain ATCC 700922 / JCM 11081 / NRC-1) (Halobacterium halobium)

Class: Purine metabolism

Sub-pathway: GMP from XMP (L-Gln route)
Step 1 of 1: GMP synthase [glutamine-hydrolyzing] subunit A, gene guaAA (VNG_0228G), UniProt Q9HSH4, EC 6.3.5.2
  XMP + L-glutamine + ATP + H2O = GMP + L-glutamate + AMP + diphosphate + 2 H(+) [RHEA:11680]
  Function: Catalyzes the synthesis of GMP from XMP.
  Evidence for the pathway: by sequence model
Step 1 of 1: GMP synthase [glutamine-hydrolyzing] subunit B, gene guaAB (VNG_1829G), UniProt Q9HP33, EC 6.3.5.2
  XMP + L-glutamine + ATP + H2O = GMP + L-glutamate + AMP + diphosphate + 2 H(+) [RHEA:11680]
